Pathway figure: TLR2 signal pathway involved in oxidative stress [,]
Paper: Roles of Toll-Like Receptors in Nitroxidative Stress in Mammals. Yao Li, et al. Cells. 2019 Jun;8(6):576. PMC6627996, F2
Automatic matches of the figure's words to Homo sapiens gene names (unchecked): TLR2, TIRAP, MYD88, SOD1, CAT

Caption: The TLR2 signal pathway involved in oxidative stress [,]. The TLR2 signaling pathway activates the MYD88 pathway to activate the NF-κB and MAPK pathways under the action of the ligand Pam3CSK4. Phosphorylation of MAPK then activates transcription factor activator protein-1 (AP-1) and PI3K/protein kinase signaling pathways to induce an immune response. AP-1 is a transcription factor that mediates pro-inflammatory factors, and NO● levels are regulated by iNOS. Nrf2 can induce the expression of pro-inflammatory factors by inhibiting the expression of pro-inflammatory NF-κB, which is a rate-limiting enzyme involved in the anti-inflammatory reaction and can induce oxidative stress. GSH, SOD, and CAT are all in a key antioxidant in the host organism. Activated NF-κB reduces cellular SOD activity.
